Ligand: TNFSF18
Organism: Homo sapiens
Protein name: Tumor necrosis factor ligand superfamily member 18

Receptors in cell-cell communication lists:
TNFRSF18 (Tumor necrosis factor receptor superfamily member 18): listed by Baccin 2019 (via LIANA), CellChatDB (via LIANA), CellChatDB v2, CellPhoneDB v5, CellTalkDB, Cellinker (via LIANA), ConnectomeDB2025, EMBRACE (via LIANA), Guide to Pharmacology (via LIANA), HPMR (via LIANA), ICELLNET (via LIANA), ICELLNET v2, Kirouac 2010 (via LIANA), LIANA consensus, LRdb, NicheNet v1, NicheNet v2, OmniPath ligrecextra, Pavlicev 2017, Qiao 2014, Ramilowski 2015, connectomeDB2020, iTALK; GITRL signalling; secreted signaling; KEGG: hsa04060; Signaling by Tumor necrosis factor; ligand-receptor; Checkpoint: TNF; plasma membrane ligand; literature supported; stimulation; checkpoint; PMID 11239407, 10037686, 10074428, 18378892, 35256819, 18040044, 33654081